EC 1.14.14.95: germacrene A hydroxylase (BRENDA)
Reaction: + 3 [reduced NADPH-hemoprotein reductase] + 3 O2 = + 3 [oxidized NADPH-hemoprotein reductase] + 4 H2O
Synonyms: (+)-germacrene A hydroxylase, EC 1.1.1.314, EC 1.14.13.123, GAO, germacrene A oxidase, NADP+-dependent sesquiterpenoid dehydrogenase
BRENDA pathways: sesquiterpene lactone biosynthesis

Protein in Cichorium intybus: D5JBW8 [Nguyen 2010]; studied in [De Kraker 2001]
Substrates and products in Cichorium intybus: germacrene A + [reduced NADPH-hemoprotein reductase] + O2 -> 12-hydroxygermacrene A + [oxidized NADPH-hemoprotein reductase] + H2O [Nguyen 2010]; (+)-germacrene A + [reduced NADPH-hemoprotein reductase] + O2 -> germacra-1(10),4,11(13)-trien-12-ol + [oxidized NADPH-hemoprotein reductase] + H2O (100% activity; product: germacra-1(10),4,11(13)-trien-12-ol is also named costol) [De Kraker 2001]; (+)-germacrene A + [reduced NADPH-hemoprotein reductase] + O2 -> germacra-1(10),4,11(13)-trien-12-ol + [oxidized NADPH-hemoprotein reductase] + H2O (30% activity with NADH as compared to NADPH; product: germacra-1(10),4,11(13)-trien-12-ol is also named costol) [De Kraker 2001]; beta-elemene + [reduced NADPH-hemoprotein reductase] + O2 -> elema-1,3,11(13)-trien-12-ol + [oxidized NADPH-hemoprotein reductase] + H2O (the amount of (+)-beta-elemene hydroxylated is 2times less than that of (-)-beta-elemene) [De Kraker 2001]; germacra-1(10),4,11(13)-trien-12-ol + 2 O2 + 2 [reduced NADPH-hemoprotein reductase] -> germacra-1(10),4,11(13)-trien-12-oate + 2 [oxidized NADPH-hemoprotein reductase] + 3 H2O [De Kraker 2001]
Cofactors in Cichorium intybus: cytochrome P-450 [Nguyen 2010]; cytochrome P-450 (required for activity, the combination of NADPH with NADH shows an additive effect on enzyme activity (120%)) [De Kraker 2001]; flavin (an assay buffer without flavins (FAD and FMN) gives 18% loss of hydroxylase activity. However, omitting these flavins from the extraction buffer results in a loss of more than 70% in enzyme activity) [De Kraker 2001]; NADP+ (dependent on) [De Kraker 2001]
Inhibitors (-) in Cichorium intybus: aminobenzotriazole (26% inhibition at 0.1 mM) [De Kraker 2001]; carbon monoxide (blue-light reversible inhibition, an atmosphere of 80% CO plus 20% O2 inhibits (+)-germacrene A hydroxylase by 69%) [De Kraker 2001]; clotrimazole (016% inhibition at 0.1 mM) [De Kraker 2001]; cytochrome c (97% inhibition at 0.1 mM) [De Kraker 2001]; Metyrapone (23% inhibition at 1 mM) [De Kraker 2001]; miconazole (30% inhibition at 0.1 mM) [De Kraker 2001]; flushing the reaction mixture for 1.5 min with argon prior to incubation causes a 69% decrease of enzyme activity because of O2 depletion [De Kraker 2001]
Localisation in Cichorium intybus: microsome [De Kraker 2001]
Source tissue in Cichorium intybus: root [De Kraker 2001]
Molecular weight in Cichorium intybus: 54900 Da (calculated from amino acid sequence) [Nguyen 2010]
pH optimum in Cichorium intybus: 8 [De Kraker 2001]
pH range in Cichorium intybus: 6-9 (60% of maximal enzyme activity at pH 7.5 and 9.0 (no difference in activity between bis-Tris and Tris buffer)) [De Kraker 2001]
Cloning in Cichorium intybus: expressed in the protease-deficient Saccharomyces cerevisiae YPL 154C:Pep4 KO strain [Nguyen 2010]
Names used in Cichorium intybus: GAO [Nguyen 2010]; germacrene A oxidase [Nguyen 2010]; (+)-germacrene A hydroxylase [De Kraker 2001]; NADP+-dependent sesquiterpenoid dehydrogenase [De Kraker 2001]

Protein in Lactuca sativa: GAO1 (D5J9U8) [Nguyen 2010]
Substrates and products in Lactuca sativa: germacra-1(10),4,11(13)-trien-12-ol + 2 O2 + 2 [reduced NADPH-hemoprotein reductase] -> germacra-1(10),4,11(13)-trien-12-oate + 2 [oxidized NADPH-hemoprotein reductase] + 3 H2O [Nguyen 2010]; germacrene A + [reduced NADPH-hemoprotein reductase] + O2 -> 12-hydroxygermacrene A + [oxidized NADPH-hemoprotein reductase] + H2O [Nguyen 2010]
Cofactors in Lactuca sativa: cytochrome P-450 [Nguyen 2010]
Source tissue in Lactuca sativa: leaf [Nguyen 2010]
Molecular weight in Lactuca sativa: 54900 Da (calculated from amino acid sequence) [Nguyen 2010]
Cloning in Lactuca sativa: expressed in Saccharomyces cerevisiae strain YPL 154C:Pep4 KO [Nguyen 2010]; expressed in the protease-deficient Saccharomyces cerevisiae YPL 154C:Pep4 KO strain [Nguyen 2010]
Names used in Lactuca sativa: GAO [Nguyen 2010]; germacrene A oxidase [Nguyen 2010]

Protein in Barnadesia spinosa: GAO (D5JBX1) [Nguyen 2010]
Substrates and products in Barnadesia spinosa: germacrene A + [reduced NADPH-hemoprotein reductase] + O2 -> 12-hydroxygermacrene A + [oxidized NADPH-hemoprotein reductase] + H2O [Nguyen 2010]
Cofactors in Barnadesia spinosa: cytochrome P-450 [Nguyen 2010]
Molecular weight in Barnadesia spinosa: 54900 Da (calculated from amino acid sequence) [Nguyen 2010]
Cloning in Barnadesia spinosa: expressed in the protease-deficient Saccharomyces cerevisiae YPL 154C:Pep4 KO strain [Nguyen 2010]
Names used in Barnadesia spinosa: GAO [Nguyen 2010]; germacrene A oxidase [Nguyen 2010]

Protein in Helianthus annuus: GAO (D5JBX0) [Nguyen 2010]
Substrates and products in Helianthus annuus: germacrene A + [reduced NADPH-hemoprotein reductase] + O2 -> 12-hydroxygermacrene A + [oxidized NADPH-hemoprotein reductase] + H2O [Nguyen 2010]
Cofactors in Helianthus annuus: cytochrome P-450 [Nguyen 2010]
Molecular weight in Helianthus annuus: 54900 Da (calculated from amino acid sequence) [Nguyen 2010]
Cloning in Helianthus annuus: expressed in the protease-deficient Saccharomyces cerevisiae YPL 154C:Pep4 KO strain [Nguyen 2010]
Names used in Helianthus annuus: GAO [Nguyen 2010]; germacrene A oxidase [Nguyen 2010]

Protein in Saussurea costus: GAO (D5JBW9) [Nguyen 2010]
Substrates and products in Saussurea costus: germacrene A + [reduced NADPH-hemoprotein reductase] + O2 -> 12-hydroxygermacrene A + [oxidized NADPH-hemoprotein reductase] + H2O [Nguyen 2010]
Cofactors in Saussurea costus: cytochrome P-450 [Nguyen 2010]
Molecular weight in Saussurea costus: 54900 Da (calculated from amino acid sequence) [Nguyen 2010]
Cloning in Saussurea costus: expressed in the protease-deficient Saccharomyces cerevisiae YPL 154C:Pep4 KO strain [Nguyen 2010]
Names used in Saussurea costus: GAO [Nguyen 2010]; germacrene A oxidase [Nguyen 2010]

References:
[Nguyen 2010] Nguyen, D.; Goepfert, J.; Ikezawa, N.; MacNevin, G.; Kathiresan, M.; Conrad, J.; Spring, O.; Ro, D. Biochemical conservation and evolution of germacrene A oxidase in Asteraceae (2010), J. Biol. Chem., 285, 16588-16598.
[De Kraker 2001] De Kraker, K.J.; Franssen, M.; Dalm, M.; de, G.A.; Bouwmeester, H. Biosynthesis of germacrene A carboxylic acid in chicory roots. Demonstration of a cytochrome P450 (+)-germacrene a hydroxylase and NADP+-dependent sesquiterpenoid dehydrogenase(s) involved in sesquiterpene lactone biosynthesis (2001), Plant Physiol., 125, 1930-1940.